Pathway figure: Prooxidant pathway for nanoparticle-induced toxicities
Paper: Understanding Nanoparticle Toxicity to Direct a Safe-by-Design Approach in Cancer Nanomedicine. Jossana A. Damasco, et al. Nanomaterials (Basel). 2020 Nov;10(11):2186. PMC7692849, F2
Text mining of the figure suggests these Homo sapiens genes: TNF, IL1B, IL13, TGFB1, TGFB2, TGFB3, MAPK14, MAPK11, MAPK13, MAPK12, MAPK3, MAPK8, MAPK1, MAPK9, MAPK10, NFKB1, NFKB2, REL, RELA, RELB

Caption: Prooxidant pathway for nanoparticle-induced toxicities. Upon nanoparticle exposure, ROS generation induces oxidative DNA damage, strand breaks, protein denaturation, and lipid peroxidation. Mitochondrial membrane damage results from excess free radical production, leading to necrosis and cell death. Phagocytes (i.e., neutrophils and macrophages) generate massive ROS upon incomplete phagocytosis of nanoparticle triggering an inflammatory cascade of chemokine and cytokine expression via activation of cell signaling pathways. Adapted from reference []. Created with BioRender.com.
